Possible Homo sapiens genes, matched automatically to the figure's text: WDTC1

Caption: Proposed metabolic pathways for glutamate and aspartate in P. gingivalis. 1, glutamate dehydrogenase; 2, 2-oxoglutarate oxidoreductase; 3, succinate-semialdehyde dehydrogenase; 4, 4-hydroxybutyrate dehydrogenase; 5, enzyme(s) for the conversion of 4-hydroxybutyrate into crotonoyl-CoA; 6, butyryl-CoA oxidoreductase; 7, acyl-CoA:acetate CoA-transferase; 8, methylmalonyl-CoA mutase; 9, aspartate aminotransferase; 10, fumarase; 11, malate dehydrogenase; 12, oxaloacetate decarboxylase; 13, pyruvate oxidoreductase; 14, phosphotransacetylase; 15, acetate kinase; 16, fumarate reductase. Broken lines, not measured but expected pathway.
Paper: Metabolic Pathways for Cytotoxic End Product Formation from Glutamate- and Aspartate-Containing Peptides by Porphyromonas gingivalis. Nobuhiro Takahashi, et al. J Bacteriol. 2000 Sep;182(17):4704-4710. PMC111344, F2
Pathway figure: Proposed metabolic pathways for glutamate and aspartate in P
